Pyrazinamide-induced hepatotoxicity and gender differences in rats as revealed by a 1H NMR based metabolomics approach †Electronic supplementary information (ESI) available. See DOI: 10.1039/c6tx00245e
Pyrazinamide-induced hepatotoxicity and gender differences in rats as revealed by a 1H NMR based metabolomics approach †Electronic supplementary information (ESI) available. See DOI: 10.1039/c6tx00245e . He Zhao, et al. Toxicol Res (Camb). 2017 Jan 1;6(1):17-29. PMC6062402, F7

. (A) Overview of affected metabolic pathways of PZA treated rats compared with control rats as visualized by bubble plots. Each bubble stands for one metabolism pathway and its area is proportional to the impact of each pathway, with color denoting the significance from the highest (red) to the lowest (white). (a) Nicotinate and nicotinamide metabolism; (b) purine metabolism; (c) taurine and hypotaurine metabolism; (d) glutathione metabolism; (e) glycerophospholipid metabolism; (f) citrate cycle, (B) the pathway flowchart of impacted purine metabolism, (C) the pathway flowchart of impacted nicotinate and nicotinamide metabolism.
